Pathway: lipopolysaccharide biosynthesis
Organism: Anaeromyxobacter sp. (strain Fw109-5)

Class: Bacterial outer membrane biogenesis

Member: 3-deoxy-manno-octulosonate cytidylyltransferase, gene kdsB (Anae109_4319), UniProt A7HIF1, EC 2.7.7.38
  3-deoxy-alpha-D-manno-oct-2-ulosonate + CTP = CMP-3-deoxy-beta-D-manno-octulosonate + diphosphate [RHEA:23448]
  Location: Cytoplasm
  Evidence for the pathway: by sequence model
